L-Arginyl-tRNA (cpd12036) in ModelSEED biochemistry

formula C26H41N9O17P2R2, charge 0, mass 409.0

Synonyms: L-Arginyl-tRNA(Arg); L-arginyl-tRNA(Arg)

KEGG C02163; BiGG argtrna

Formed in:
- Protein <=> L-Arginyl-tRNA (rxn05785)
- ATP + L-Arginine + tRNA(Arg) <=> PPi + AMP + H+ + L-Arginyl-tRNA (rxn06432, EC 6.1.1.19)
Consumed in:
- Protein + L-Arginyl-tRNA <=> tRNA + L-Arginyl-protein (rxn06511, EC 2.3.2.8)
- Protein + L-Arginyl-tRNA <=> H+ + L-Arginyl-protein + tRNA(Arg) (rxn11996, EC 2.3.2.8)
- 4.2 ATP + 0.05 L-Lysyl-tRNA + 0.13 L-Alanyl-tRNA + 0.07 L-Leucyl-tRNA + 0.03 L-Arginyl-tRNA + 0.04 Gln-tRNA(Gln) + 0.2 Glycyl-tRNA(Gly) + 0.02 L-Methionyl-tRNA + 0.04 L-Seryl-tRNA(Ser) + 0.08 L-Valyl-tRNA(Val) + 0.04 L-Prolyl-tRNA(Pro) + 0.02 L-Tyrosyl-tRNA(Tyr) + 0.04 L-Aspartyl-tRNA(Asp) + 0.04 L-Glutamyl-tRNA-Glu + 0.01 L-Histidyl-tRNA(His) + 0.05 L-Threonyl-tRNA(Thr) + 0.02 L-Cysteinyl-tRNA(Cys) + 0.05 L-Isoleucyl-tRNA(Ile) + 0.04 Asn-tRNA(Asn) + 0.02 L-Phenylalanyl-tRNA(Phe) + 0.01 L-Tryptophanyl-tRNA(Trp) <=> 4.2 ADP + 4.2 Phosphate + 0.0988 Protein + 0.02 tRNA(Tyr) + 0.13 tRNA(Ala) + 0.03 tRNA(Arg) + 0.04 tRNA(Asn) + 0.04 tRNA(Asp) + 0.02 tRNA(Cys) + 0.04 tRNA(Gln) + 0.04 tRNA-Glu + 0.2 tRNA(Gly) + 0.01 tRNA(His) + 0.05 tRNA(Ile) + 0.07 tRNA(Leu) + 0.05 tRNA(Lys) + 0.02 tRNA(Met) + 0.02 tRNA(Phe) + 0.04 tRNA(Pro) + 0.04 tRNA(Ser) + 0.05 tRNA(Thr) + 0.01 tRNA(Trp) + 0.08 tRNA(Val) (rxn12192)
- 19974 H2O + 19944 GTP + 1083 L-Alanyl-tRNA + 777 L-Leucyl-tRNA + 449 L-Arginyl-tRNA + 524 Gln-tRNA(Gln) + 934 Glycyl-tRNA(Gly) + 257 L-Methionyl-tRNA + 598 L-Seryl-tRNA(Ser) + 596 L-Valyl-tRNA(Val) + 436 L-Prolyl-tRNA(Pro) + 253 L-Tyrosyl-tRNA(Tyr) + 660 L-Aspartyl-tRNA(Asp) + 612 L-Glutamyl-tRNA-Glu + 177 L-Histidyl-tRNA(His) + 566 L-Threonyl-tRNA(Thr) + 107 L-Cysteinyl-tRNA(Cys) + 506 L-Isoleucyl-tRNA(Ile) + 507 Asn-tRNA(Asn) + 330 L-Phenylalanyl-tRNA(Phe) + 125 L-Tryptophanyl-tRNA(Trp) + 505 L-Lysine-tRNA (Lys) <=> 19944 Phosphate + 19944 GDP + 28346 H+ + 253 tRNA(Tyr) + 1083 tRNA(Ala) + 449 tRNA(Arg) + 507 tRNA(Asn) + 660 tRNA(Asp) + 107 tRNA(Cys) + 524 tRNA(Gln) + 612 tRNA-Glu + 934 tRNA(Gly) + 177 tRNA(His) + 506 tRNA(Ile) + 777 tRNA(Leu) + 505 tRNA(Lys) + 257 tRNA(Met) + 330 tRNA(Phe) + 436 tRNA(Pro) + 598 tRNA(Ser) + 566 tRNA(Thr) + 125 tRNA(Trp) + 596 tRNA(Val) + protein for shewanella MR-1 (aerobic growth) (rxn13742)
- L-Arginyl-tRNA <=> L-Arginyl-protein (rxn15016)
- L-Arginyl-tRNA <=> tRNA(Arg) + L-Arginine_biomass (rxn31125)
- L-Arginyl-tRNA <=> tRNA(Arg) + C00062_biomass (rxn31617)
- Protein + L-Arginyl-tRNA <=> tRNA(Arg) + L-Arginyl-protein (rxn39429)
- L-Arginyl-tRNA + an N-terminal L-alpha-aminoacyl-[protein] <=> H+ + tRNA(Arg) + N-terminal L-arginyl-L-amino acid-[protein] (rxn48605)